Target: CCN3
Organism: Homo sapiens
Identifier: P48745
Protein name: CCN family member 3

Regulation collected from pathway and interaction resources:
Signalling regulators without a cited paper, each activates CCN3: FDPS, FES, FYN, SLK, SYNM [KEGG]
WT1 (Wilms tumor protein) induces transcription of CCN3 [DoRothEA-A, ExTRI, RegNetwork, TFactS, TRED, TRRUST, DoRothEA confidence A; PMID 11502835, 8622864, 9626060]
FOXO1 (Forkhead box protein O1) induces transcription of CCN3 [ExTRI, NTNU.Curated; PMID 21423212, 23705021]
AR (Androgen receptor) induces transcription of CCN3 [ExTRI, TRRUST, DoRothEA confidence D; PMID 23318417]
MZF1 (Myeloid zinc finger 1) induces transcription of CCN3 [SIGNOR; PMID 25899830]
NR5A1 (Steroidogenic factor 1) represses transcription of CCN3 [TRRUST, DoRothEA confidence D; PMID 17566092]
PAWR (PRKC apoptosis WT1 regulator protein) induces transcription of CCN3 [TRRUST; PMID 11502835]
TP53 (Cellular tumor antigen p53) induces transcription of CCN3 [ExTRI, HTRI, HTRIdb, DoRothEA confidence D; PMID 18418052]
Binding partners, no direction known: FBLN1 [HPRD, Lit-BM-17, SPIKE; PMID 9927660, 16713569]; HOXA1 [HuRI, IntAct; PMID 21653829, 32296183]; IGF2 [HPRD, SPIKE; PMID 10084601, 16189514]; INS [HPRD, SPIKE; PMID 10084601, 16189514]; S100A4 [HINT, HPRD, Lit-BM-17; PMID 12147716, 14606958]

Intercellular roles and location: ecm, gap junction, intracellular, ligand, secreted
NetPath pathways: Notch
SignaLink pathways: Notch